superpathway of lipoxygenase

Organisms with evidence: Allium sativum, Arabidopsis thaliana col, Cucumis sativus, Hordeum vulgare, Nicotiana tabacum, Oryza sativa, Solanum lycopersicum, Solanum tuberosum
Source: MetaCyc
The source copy stores no step order; order and directions below are inferred from shared metabolites.

Steps:
1. oxygen + α-linolenate => 13(S)-HPOTE (EC 1.13.11.12; RXN-1321)
   enzyme: linolenate 13S-lipoxygenase [Oryza sativa], encoded by RLL2 (Os08g0508800)
   enzyme: lipoxygenase [Arabidopsis thaliana], encoded by LOX2 (At3g45140); located in chloroplast
2. 13(S)-HPOTE => (9Z)-12-oxo-dodec-9-enoate + (Z)-3-hexanal (EC 4.2.1.M19, 4.2.1.M17; RXN-1345)
   enzyme: 13-HPOTE lyase, gene not recorded (protein 9/13-hydroperoxide lyase)
   enzyme: 13-HPOTE lyase [Oryza sativa], encoded by HPL1 (Q7X9C2)
   enzyme: 13(S)-hydroperoxylinolenate lyase [Arabidopsis thaliana], encoded by CYP74B2 (At4g15440)
   enzyme: 13(S)-hydroperoxylinolenate lyase [Oryza sativa], encoded by HPL2
3. (Z)-3-hexanal + NADH + H+ => (3Z)-hex-3-en-1-ol + NAD+ (RXN-1347)
   no enzyme is linked to this step in the database
4. acetyl-CoA + (3Z)-hex-3-en-1-ol => (3Z)-hex-3-en-1-yl acetate + coenzyme A (EC 2.3.1.195; RXN-11852)
   enzyme: (Z)-3-hexen-1-ol acetyltransferase [Arabidopsis thaliana], encoded by AT3G03480 (At3g03480)
5. (Z)-3-hexanal => (E)-2-hexenal (RXN-1346; spontaneous)
   follows step 2
6. (E)-2-hexenal + NADPH + H+ <=> (E)-2-hexenol + NADP+ (EC 1.1.1.2; RXN-12299)
   enzyme: trans-2-hexenal reductase [Arabidopsis thaliana], encoded by SDR2b (At2g24190)
   enzyme: trans-hexenal reductase [Arabidopsis thaliana], encoded by SDR1 (At3g61220); located in cytosol
   enzyme: trans-2-hexenal reductase [Arabidopsis thaliana], encoded by ChlADR (At1g54870), AKR4C9 (At2g37770); located in chloroplast
   enzyme: trans-2-hexenal reducatase [Arabidopsis thaliana], encoded by ChlADR (At3g04000)
7. linoleate + oxygen => (13S)-HPODE (EC 1.13.11.12; LIPOXYGENASE-RXN)
   enzyme: linoleate 13S-lipoxygenase, gene not recorded
   enzyme: linoleate 13S-lipoxygenase [Oryza sativa], encoded by RLL2 (Os08g0508800)
8. (13S)-HPODE => (9Z)-12-oxo-dodec-9-enoate + 1-hexanal (EC 4.2.1.M19, 4.2.1.M17; HYDROHEX-RXN)
   enzyme: 13-HPODElyase [Oryza sativa], encoded by HPL1 (Q7X9C2)
   enzyme: 13-HPODE lyase, gene not recorded (protein 9/13-hydroperoxide lyase)
   enzyme: 13(S)-hydroperoxyoctadeca-9,11-dienoate lyase [Arabidopsis thaliana], encoded by CYP74B2 (At4g15440)
   enzyme: 13(S)-hydroperoxyoctadeca-9,11-dienoate lyase [Oryza sativa], encoded by HPL2
9. oxygen + (9Z)-12-oxo-dodec-9-enoate => 9-hydroperoxytraumatin (EC 1.13.11.12; RXN-23334)
   no enzyme is linked to this step in the database
   follows step 2
10. 9-hydroperoxytraumatin + (9Z)-12-oxo-dodec-9-enoate => 9-hydroxy traumatin + 9,10-epoxy-12-oxododecanoate (EC 1.11.2.3; RXN-23335)
   no enzyme is linked to this step in the database
   follows step 8, 2
11. (9Z)-12-oxo-dodec-9-enoate => traumatin (RXN-1349)
   no enzyme is linked to this step in the database
   follows step 8, 2
12. 2 traumatin + oxygen => 2 traumatate + 2 H+ (RXN-23336; spontaneous)
13. linoleate + oxygen => (9S)-HPODE (EC 1.13.11.58; RXN-8495)
   enzyme: linoleate 9S-lipoxygenase, gene not recorded
   enzyme: lionoleate:O2 9S-oxidoreductase [Solanum tuberosum], encoded by LOX1 (O24379); cofactors: Fe3+
   enzyme: linoleate:O2 9S-oxidoreductase [Oryza sativa], encoded by r9-LOX1 (Os03g0699700)
   enzyme: linoleate 9S-oxygenase [Solanum tuberosum], encoded by lox1-St-2 (Q9SC16)
   enzyme: linoleate 9S-lipoxygenase [Avena sativa], encoded by LOX2 (G1JSL5), LOX1
14. (9S)-HPODE => 9,10-epoxy-10,12Z-octadecadienoate + H2O (EC 4.2.1.92; RXN-8499)
   enzyme: 9,10-EOD synthase [Solanum tuberosum], encoded by AOS (Q8H1X6)
15. 9,10-epoxy-10,12Z-octadecadienoate + H2O => 9-hydroxy-10-oxo-12-octadecenoate (EC 3.3.2.-; RXN-8501; spontaneous)
16. (9S)-HPODE => colneleate + H2O (EC 4.2.1.121; RXN-8496)
   enzyme: colneleate synthase [Solanum tuberosum], encoded by CYP74D2 (Q9AVQ1)
   enzyme: colneleate synthase [Allium sativum], encoded by CYP74D (Q2WE96)
   follows step 13
17. α-linolenate + oxygen => 9(S)-HPOTE (EC 1.13.11.58; RXN-8497)
   enzyme: α-linolenate:O2 9S-oxidoreductase [Solanum tuberosum], encoded by LOX1 (O24379); cofactors: Fe3+
   enzyme: α-linolenate 9S-lipoxygenase [Avena sativa], encoded by LOX2 (G1JSL5)
   enzyme: α-linolenate 9S-oxygenase [Solanum tuberosum], encoded by lox1-St-2 (Q9SC16)
   enzyme: α-linolenate 9S-lipoxygenase, gene not recorded
   enzyme: α-linolenate:O2 9S-oxidoreductase [Oryza sativa], encoded by r9-LOX1 (Os03g0699700)
   enzyme: linolenate 9S-lipoxygenase [Avena sativa], encoded by LOX1
18. 9(S)-HPOTE => colnelenate + H2O (EC 4.2.1.121; RXN-8498)
   enzyme: colnelenate synthase [Allium sativum], encoded by CYP74D (Q2WE96)
   enzyme: colnelenate synthase [Solanum tuberosum], encoded by CYP74D2 (Q9AVQ1)
19. 9(S)-HPOTE => 9,10-epoxy-10,12Z,15Z-octadecatrienoate + H2O (EC 4.2.1.92; RXN-8500)
   enzyme: 9,10-EOT synthase [Solanum tuberosum], encoded by AOS (Q8H1X6)
   follows step 17
20. (9S)-HPODE => 9-oxononanoate + (E)-2-nonen-1-al (EC 4.2.1.M17; RXN-8502)
   enzyme: 9-HPODE lyase [Oryza sativa], encoded by HPL1 (Q7X9C2), HPL2
   enzyme: 9-HPODE lyase, gene not recorded (protein 9/13-hydroperoxide lyase)
   follows step 13
21. 9(S)-HPOTE => 9-oxononanoate + (2E,6Z)-non-2,6-dienal (EC 4.2.1.M17; RXN-8503)
   enzyme: 9-HPOTE lyase, gene not recorded (protein 9/13-hydroperoxide lyase)
   enzyme: 9-HPOTE lyase [Oryza sativa], encoded by HPL1 (Q7X9C2), HPL2
   follows step 17
22. (13S)-HPODE => etheroleate + H2O (EC 4.2.1.M18; RXN-8504)
   enzyme: etheroleate synthase [Allium sativum], encoded by CYP74D (Q2WE96)
   follows step 7

Genes (16): RLL2, LOX2, HPL1, CYP74B2, HPL2, AT3G03480, SDR2b, SDR1, ChlADR, AKR4C9, LOX1, r9-LOX1, lox1-St-2, AOS, CYP74D2, CYP74D

Identifier: PWY-5433
Synonyms: LOX superpathway
Pathway class: Fatty Acid Derivative Biosynthesis
Sub-pathways: traumatin and (Z)-3-hexen-1-yl acetate biosynthesis; divinyl ether biosynthesis II; 9-lipoxygenase and 9-hydroperoxide lyase pathway; 9-lipoxygenase and 9-allene oxide synthase pathway; divinyl ether biosynthesis I
Expected taxonomic range: Embryophyta
Expected taxonomic range: Embryophyta
References: PMID 7567995, 12221977, 11060314, 16960383, 16116284, 11828481

Summary:
The lipoxygenase-catalyzed conversion of polyenoic fatty acids, specifically linoleate and linolenate in plants, and the subsequent reactions are collectively called the lipoxygenase pathway. The lipoxygenase pathway plays an important role in plant defense and giving plants the special "fresh green" odor.

Lipoxygenases (LOX) are ubiquitous enzymes in eukaryotes. Depending on the positional specificities, they are further classified as 9-LOX and 13-LOX, converting polyunsaturated fatty acids to 9-hydroperoxides (9-HOPD and 9-HPOT) and 13-hydroperoxides (13-HPOD and 13-HPOT), respectively. The hydroperoxide intermediates are further metabolized by enzymes such as allene oxide synthase (AOS), hydroperoxide lyase (HPL), and divinyl ether synthase (DES), all belonging to the CYP74 family. Depending on the substrate preferences, being either a 9-hydroperoxide or 13-hydroperoxide, these enzymes are divided into 9- or 13-AOS, 9- or 13-HPL, and 9- or 13-DES. 13-AOS is ubiquitous to plants, it leads to the biosynthesis of the plant hormone and signaling molecule jasmonic acid. Similarly, 13-HPL activity has been detected in many plants. It leads to the biosynthesis of the regulatory molecule traumatin (12-oxo-trans-10-dodecenoate). In addition, the aldehydes and alcohols produced by 13-HPL give the unique flavors and tastes to plants, such as the cucumber odor. On the other hand, 9-AOS and 9-HPL have only been detected in a few plants. The 9-AOS product alpha-ketols may be involved in plant development control [PMID 16960383]. The 9-HPL derived aldehydes are known as defense compounds [PMID 16116284]. The DES activities have also only been detected in a few plants. Divinyl ethers such as colneleic acid and colnelenic acid, derived from DES act as antimicrobials [PMID 11060314].
